# LIPT1 deficiency
KEGG variant 51601v1, Homo sapiens
Type: Loss of function
Gene: LIPT1  lipoyltransferase 1

Variations:
mutations; OmimVar: 610284

Networks:
Lipoic acid metabolism (nt06032)

Diseases:
Lipoyltransferase 1 deficiency (H02643)

References:
Soreze Y et al. Mutations in human lipoyltransferase gene LIPT1 cause a Leigh disease with secondary deficiency for pyruvate and alpha-ketoglutarate dehydrogenase. Orphanet J Rare Dis 8:192 (2013) doi:10.1186/1750-1172-8-192
